Targeting the Glutaminolysis Pathway in Glaucoma-Associated Fibrosis
Targeting the Glutaminolysis Pathway in Glaucoma-Associated Fibrosis. Áine Kelly, et al. Int J Mol Sci. 2026 Jan;27(1). PMC12785674, F1

The metabolic pathway of glutaminolysis, showing glutamine uptake, transport into the mitochondria by SLC1A5 and integration into the TCA cycle [74]

Text mining of the figure suggests these Homo sapiens genes: ASNS, PPAT, CP, GLS2, GLUD1, GOT2, GPT2, IDH2, IDH1
